Menaquinone biosynthesis in Salmonella schwarzengrund (strain CVM19633)

Class: Quinol/quinone metabolism

Member: o-succinylbenzoate synthase, gene menC (SeSA_A2534), UniProt B4TPI9, EC 4.2.1.113
  (1R,6R)-6-hydroxy-2-succinyl-cyclohexa-2,4-diene-1-carboxylate = 2-succinylbenzoate + H2O [RHEA:10196]
  Cofactors: a divalent metal cation
  Evidence for the pathway: by sequence model
Member: 2-succinyl-5-enolpyruvyl-6-hydroxy-3-cyclohexene-1-carboxylate synthase, gene menD (SeSA_A2537), UniProt B4TPJ2, EC 2.2.1.9
  isochorismate + 2-oxoglutarate + H(+) = 5-enolpyruvoyl-6-hydroxy-2-succinyl-cyclohex-3-ene-1-carboxylate + CO2 [RHEA:25593]
  Cofactors: Mg(2+), Mn(2+), thiamine diphosphate
  Function: Catalyzes the thiamine diphosphate-dependent decarboxylation of 2-oxoglutarate and the subsequent addition of the resulting succinic semialdehyde-thiamine pyrophosphate anion to isochorismate to yield 2-succinyl-5-enolpyruvyl-6-hydroxy-3-cyclohexene-1-carboxylate (SEPHCHC).
  Evidence for the pathway: by sequence model
Member: 2-succinyl-6-hydroxy-2,4-cyclohexadiene-1-carboxylate synthase, gene menH (SeSA_A2536), UniProt B4TPJ1, EC 4.2.99.20
  5-enolpyruvoyl-6-hydroxy-2-succinyl-cyclohex-3-ene-1-carboxylate = (1R,6R)-6-hydroxy-2-succinyl-cyclohexa-2,4-diene-1-carboxylate + pyruvate [RHEA:25597]
  Evidence for the pathway: by sequence model

Sub-pathway: menaquinol from 1,4-dihydroxy-2-naphthoate
Step 2 of 2: Ubiquinone/menaquinone biosynthesis C-methyltransferase UbiE, gene ubiE (SeSA_A4178), UniProt B4TNX9, EC 2.1.1.163, 2.1.1.201
  a 2-demethylmenaquinol + S-adenosyl-L-methionine = a menaquinol + S-adenosyl-L-homocysteine + H(+) [RHEA:42640]
  a 2-methoxy-6-(all-trans-polyprenyl)benzene-1,4-diol + S-adenosyl-L-methionine = a 5-methoxy-2-methyl-3-(all-trans-polyprenyl)benzene-1,4-diol + S-adenosyl-L-homocysteine + H(+) [RHEA:28286]
  Evidence for the pathway: by sequence model
